EC 4.1.3.42: (4S)-4-hydroxy-2-oxoglutarate aldolase (BRENDA)
Reaction: (4S)-4-hydroxy-2-oxoglutarate = pyruvate + glyoxylate
Class: Lyases > Carbon-carbon lyases > Oxo-acid-lyases
Synonyms: 2-keto-4-hydroxybutyrate aldolase, 2-keto-4-hydroxyglutarate aldolase, 2-keto-4-hydroxyglutaric aldolase, 2-oxo-4-hydroxyglutarate aldolase, 2-oxo-4-hydroxyglutaric aldolase, 4-hydroxy-2-ketoglutarate aldolase, 4-hydroxy-2-ketoglutaric aldolase, 4-hydroxy-2-oxoglutarate glyoxylate-lyase, eda, HGA, hydroxyketoglutarate aldolase, Hydroxyketoglutaric aldolase, KHG/KDPG aldolase
BRENDA pathways: gluconeogenesis
KEGG pathways: Arginine and proline metabolism; Glyoxylate and dicarboxylate metabolism; Pyruvate metabolism
MetaCyc pathways: methylgallate degradation; protocatechuate degradation I (meta-cleavage pathway); syringate degradation; trans-4-hydroxy-L-proline degradation I

Protein in Escherichia coli: eda (P0A955) [Nishihara 1972, Vlahos 1990, Vlahos 1986]; studied in [Dekker 1978, Meloche 1975, Wang 1981, Grady 1981, Vlahos 1988, Cayrol 1995, Winter 1983, Floyd 1992]; constitutive [Dekker 1977]; eda (P0A955) (overexpressed after cloning into pKK223.3 expression vector) [Patil 1992]
Natural substrates and products in Escherichia coli: 4-hydroxy-2-oxoglutarate -> ? (possibly involved in regulation of tricarboxylic acid cycle) [Nishihara 1972]; 4-hydroxy-2-oxoglutarate -> ? (involved respiration recovery after RecA-dependent SOS response) [Cayrol 1995]
Substrates and products in Escherichia coli: (4R)-4-hydroxy-2-oxoglutarate <=> pyruvate + glyoxylate (poor substrate) [Nishihara 1972]; (4S)-4-hydroxy-2-oxobutanoate <=> formaldehyde (at 8% of the rate with DL-4-hydroxy-2-oxoglutarate) [Nishihara 1972]; (4S)-4-hydroxy-2-oxoglutarate <=> pyruvate + glyoxylate (product: L-4-hydroxy-2-oxoglutarate, pyruvate and glyoxylate all bind at the same active site of the enzyme) [Nishihara 1972]; 2-Keto-4-hydroxybutyrate -> Pyruvate + formaldehyde [Nishihara 1972]; 4-Hydroxy-2-oxoglutarate -> Pyruvate + glyoxylate [Nishihara 1972, Meloche 1975, Dekker 1977]; Glyoxylate + pyruvate -> 4-Hydroxy-2-ketoglutarate (higher specificity for pyruvate than for glyoxylate) [Nishihara 1972]; highly specific towards L-isomer [Nishihara 1972, Dekker 1978, Meloche 1975]; enzyme additionally shows beta-decarboxylase activity towards oxalacetate [Nishihara 1972]; Oxaloacetate -> CO2 + pyruvate (better carboxylase than aldolase) [Nishihara 1972]; ratio of stereoisomers cleaved approaches 1 during prolonged incubation, mechanism of stereospecificity [Meloche 1975]; 2-Keto-4-hydroxybutyrate -> Pyruvate + formaldehyde (8% of 4-hydroxy-2-oxoglutarate cleavage rate) [Dekker 1977]; mechanism [Dekker 1977, Grady 1981]; Oxaloacetate -> CO2 + pyruvate [Dekker 1977]; active-site residues [Vlahos 1990, Vlahos 1988]; residue Glu45 is essential for catalytic activity, most likely acting as the amphoteric proton donor/acceptor [Vlahos 1990]; (4S)-4-hydroxy-2-oxoglutarate -> pyruvate + glyoxylate [Patil 1992]; (4S)-4-hydroxy-2-oxoglutarate <=> pyruvate + glyoxylate [Winter 1983, Vlahos 1986]; enzyme binds any one of its substrates 2-keto-4-hydroxyglutarate, pyruvate, or glyoxylate in a competitive manner [Vlahos 1986]; pyruvate + glyoxylate <=> (4S)-4-hydroxy-2-oxoglutarate [Vlahos 1986]; D,L-4-hydroxy-2-oxoglutarate <=> pyruvate + glyoxylate + D-4-hydroxy-2-oxoglutarate (product: preferential cleavage of the L-isomer of racemic 4-hydroxy-2-oxoglutarate leaving the D-isomer in solution) [Floyd 1992]; enzyme shows high specificity for both glyoxylate and pyruvate [Floyd 1992]; pyruvate + glyoxylate <=> (4S)-4-hydroxy-2-oxoglutarate (product: i.e. L-4-hydroxy-2-oxoglutarate. Condensation of pyruvate and glyoxylate carried out at a relatively high concentration leads to a quantitative conversion of pyruvate and glyoxylate to (4S)-4-hydroxy-2-oxoglutarate) [Floyd 1992]
Metals and ions in Escherichia coli: no requirement [Nishihara 1972, Dekker 1978, Meloche 1975, Dekker 1977, Wang 1981, Grady 1981, Vlahos 1990, Vlahos 1988, Cayrol 1995, Patil 1992]; divalent kations are not required. No effect on activity: Mg2+, Mn2+, Zn2+, Ca2+, Ba2+, Co2+, Cu2+, Ni2+, Fe2+, Hg2+, K+, or Fe3+ [Nishihara 1972]
Inhibitors (-) in Escherichia coli: 4-mercuribenzenesulfonic acid (1 mM, 56% inhibition) [Nishihara 1972]; CN- (irreversible, in presence of 4-hydroxy-2-oxoglutarate; irreversible loss of activity in presence of glyoxylate, but not in presence of pyruvate) [Nishihara 1972]; iodoacetate (46% inhibition at 5 mM; 50 mM, almost complete inhibition) [Nishihara 1972]; not inhibitory: EDTA, 1,10-phenanthroline, S-hydroxyquinoline, or alpha,alpha'-dipyridyl [Nishihara 1972]; N-ethylmaleimide (10% inhibition at 2.5 mM) [Nishihara 1972]; NaBH4 (extensive loss of activity after incubation of enzyme with NaBH4 in presence of pyruvate or glyoxylate) [Nishihara 1972]; p-Mercuriphenylsulfonate (50% inhibition at 0.5 mM) [Nishihara 1972]; sulfhydryl-reacting reagents (partial) [Dekker 1978]; 2-Ketoglutarate [Grady 1981]; acetaldehyde (Ki: 11 mM) [Grady 1981]; chloride (41% inhibition at 40 mM) [Grady 1981]; citrate (Ki: 7.5 mM) [Grady 1981]; glyoxylate (bovine enzyme inhibited at lower concentrations than E. coli enzyme) [Grady 1981]; Halides [Grady 1981]; Hydroxypyruvate (Ki: 0.0125 mM) [Grady 1981]; NaBr (48% inhibition at 20 mM) [Grady 1981]; NaCl (38% inhibition at 20 mM) [Grady 1981]; NaF (19% inhibition at 20 mM) [Grady 1981]; NaI (59% inhibition at 20 mM) [Grady 1981]; Bromopyruvate (85% inhibition at 1 mM, pyruvate or 2-keto-4-hydroxyglutarate protect; substrate analog. Treatment results in a time- and concentration-dependent loss of enzymatic activity. The substrates pyruvate and 2-keto-4-hydroxyglutarate provide more than 90% protection against inactivation by bromopyruvate, no protective effect is seen with glycolaldehyde. 1.1 mol of bromopyruvate is incorporated per enzyme subunit by esterification of residue Glu45) [Vlahos 1990]; 4-(Oxyacetyl)phenoxyacetic acic (inactivates arginine residues, 90% inactivation at 10 mM) [Vlahos 1988]; gene inactivation [Patil 1992]; glyoxylate (substrate inhibition. Glyoxylate competes for, and inhibits aldolase activity by reacting with, the one active-site lysine residue/subunit) [Vlahos 1986]
Ki in Escherichia coli: 0.5 mM for p-Mercuriphenylsulfonate [Nishihara 1972]; 0.0125 mM for Hydroxypyruvate [Grady 1981]; 7.5 mM for citrate [Grady 1981]
KM in Escherichia coli: 2.3 mM for (L)-4-hydroxy-alpha-ketoglutarate [Nishihara 1972, Dekker 1978]; 2.3 mM for (4S)-4-hydroxy-2-oxoglutarate (pH 8.1, 25°C) [Nishihara 1972]; 2.5 mM for (D)-4-hydroxy-alpha-ketoglutarate [Nishihara 1972]; 25 mM for (4R)-4-hydroxy-2-oxoglutarate (pH 8.1, 25°C) [Nishihara 1972]; 25 mM for (D)-4-hydroxy-alpha-ketoglutarate [Dekker 1978]; 14.3 mM for glyoxylate [Grady 1981]; 45 mM for pyruvate [Grady 1981]; 2.6 mM for (4S)-4-hydroxy-2-oxoglutarate (pH 8.4, 25°C) [Patil 1992]; 3.45 mM for (4S)-4-hydroxy-2-oxoglutarate (pH 8.4, temperature not specified in the publication) [Winter 1983]; 3.5 mM for (4S)-4-hydroxy-2-oxoglutarate (enzyme reactivated after acidic denaturation, pH 8.4, temperature not specified in the publication) [Winter 1983]
Specific activity in Escherichia coli: 1.53 µmol/min/mg ((D)-4-hydroxy-alpha-ketoglutarate) [Nishihara 1972]; 7.9 µmol/min/mg ((L)-4-hydroxy-alpha-ketoglutarate) [Nishihara 1972]; 96.7 µmol/min/mg (pH 8.1, 25°C) [Nishihara 1972]; 2.27 µmol/min/mg [Dekker 1978]; 80fold increase in specific activity after overexpression in pKK223.3 [Patil 1992]; 45 µmol/min/mg (pH 8.4, 25°C) [Patil 1992]
Subunits in Escherichia coli: trimer (3 * 21000, SDS-PAGE) [Dekker 1977, Wang 1981]; trimer (3 * 21000, SDS-PAGE, 3 * 21169, calculated) [Wang 1981]; trimer (3 * 22286, amino acid sequence analysis, identical) [Vlahos 1988]; trimer (3 * 22284, calculated, 3 * 22000, SDS-PAGE) [Patil 1992]
Molecular weight in Escherichia coli: 62500 Da (gel filtration) [Nishihara 1972, Wang 1981, Patil 1992]; 64000 Da (sucrose density gradient centrifugation) [Nishihara 1972, Wang 1981]; 63000 Da [Dekker 1978]; 21000 Da (3 * 21000, SDS-PAGE) [Dekker 1977, Wang 1981]; 120000 Da (gel filtration) [Dekker 1977]; 21000 Da (3 * 21000, SDS-PAGE, 3 * 21169, calculated) [Wang 1981]; 21169 Da (3 * 21000, SDS-PAGE, 3 * 21169, calculated) [Wang 1981]; 63000 Da (gel filtration, sucrose density gradient centrifugation, determination of amino acid composition) [Wang 1981]; 68000 Da (PAGE) [Wang 1981]; 22286 Da (3 * 22286, amino acid sequence analysis, identical) [Vlahos 1988]; 66860 Da (amino acid sequence analysis) [Vlahos 1988]; 22000 Da (3 * 22284, calculated, 3 * 22000, SDS-PAGE) [Patil 1992]; 22284 Da (3 * 22284, calculated, 3 * 22000, SDS-PAGE) [Patil 1992]
pH optimum in Escherichia coli: 2.2 to 2.4 times higher activity is measured in Tris-HCl buffer than in potassium phosphate buffer at the same pH values [Nishihara 1972]; 8.6 [Nishihara 1972, Dekker 1978]; 8.8 (2-keto-4-hydroxyglutarate cleavage) [Dekker 1977]; 8.4 [Patil 1992]
Temperature optimum in Escherichia coli: 37 °C (enzyme assay at) [Nishihara 1972]
pH stability in Escherichia coli: 1.6 (95% loss of activity after 10 min at 4°C, reactivation within 20 min at pH 6-8) [Vlahos 1990]
Stability in Escherichia coli: irreversibly inactivated by CN- in presence of 4-hydroxy-2-oxoglutarate [Nishihara 1972]; exposure to phosphoric acid at pH 1.6 for 10 min at 4°C causes 95% or greater inactivation. Chloride ion at 50-100 mM or 10 mM 2-oxo-4-hydroxyglutarate markedly decreases both the rate and extent of inactivation; good protection is also afforded by 10 mM pyruvate, glyoxylate, glyoxal, 2-oxoglutarate or 2-oxobutyrate. The inactivation process is characterized by an alteration of secondary and tertiary structure as well as an aggregation to a dimer of the native molecule. Reactivation of enzyme activity to 60-80% of the original level is seen within 20 min at pH 6 to 8 [Winter 1983]
Storage in Escherichia coli: 4¦C, Tris-HCl buffer, pH 7.4, 40-50% loss of activity after 1 month, more labile when frozen [Nishihara 1972]; 5¦C, potassium phosphate buffer, pH 7.4, one week, sometimes several months [Dekker 1978]
Cloning in Escherichia coli: overexpressed in pKK223.3 expression vector [Patil 1992]
Purification in Escherichia coli: strain K-12 [Wang 1981]
Renaturation in Escherichia coli: exposure to phosphoric acid at pH 1.6 for 10 min at 4°C causes 95% or greater inactivation. The inactivation process is characterized by an alteration of secondary and tertiary structure as well as an aggregation to a dimer of the native molecule. Reactivation of enzyme activity to 60-80% of the original level is seen within 20 min at pH 6 to 8 [Winter 1983]
Application in Escherichia coli: synthesis (preparation of (4S)-4-hydroxy-2-oxoglutarate at more than 95% enantiomeric excess by stereospecific synthesis from glyoxylate and pyruvate. Preparation of (4R)-4-hydroxy-2-oxoglutarate at 60% enantiomeric excess by selective cleavage of the (4S)-isomer of racemic 4-hydroxy-2-oxoglutarate leaving the (4R)-isomer in solution) [Floyd 1992]
Names used in Escherichia coli: 2-keto-4-hydroxybutyrate aldolase (ambiguous) [Patil 1992]; 2-keto-4-hydroxyglutarate aldolase (ambiguous) [Patil 1992]; 2-keto-4-hydroxyglutaric aldolase (ambiguous) [Patil 1992]; 2-oxo-4-hydroxyglutarate aldolase (ambiguous) [Patil 1992]; 2-oxo-4-hydroxyglutaric aldolase (ambiguous) [Patil 1992]; 4-hydroxy-2-ketoglutarate aldolase (ambiguous) [Patil 1992]; 4-hydroxy-2-ketoglutaric aldolase (ambiguous) [Patil 1992]; 4-hydroxy-2-oxoglutarate glyoxylate-lyase (ambiguous) [Patil 1992]; eda [Patil 1992]; HGA [Patil 1992]; hydroxyketoglutarate aldolase (ambiguous) [Patil 1992]; Hydroxyketoglutaric aldolase (ambiguous) [Patil 1992]; KHG/KDPG aldolase [Patil 1992]

Protein in Bos taurus: bovine [Dekker 1977]
Substrates and products in Bos taurus: 2-Keto-4-hydroxybutyrate -> Pyruvate + formaldehyde [Dekker 1977]; 4-Hydroxy-2-oxoglutarate -> Pyruvate + glyoxylate (both stereoisomers) [Dekker 1977]; stoichiometry of substrate binding [Dekker 1977]; mechanism [Dekker 1977]; 2-keto-4-hydroxy-4-methylglutarate, 2-keto-3-deoxy-6-phosphoclucanate cleaved at slow rate [Dekker 1977]; role of sulfhydryl, histidyl, and lysyl residues [Dekker 1977]; 2-keto-3-deoxyglucarate and 2-keto-4,5-dihydroxyvalerate cleaved at slow rate [Dekker 1977]; Oxaloacetate -> CO2 + pyruvate [Dekker 1977]
Metals and ions in Bos taurus: no requirement [Dekker 1977]
Source tissue in Bos taurus: liver [Dekker 1977]
Subunits in Bos taurus: trimer [Dekker 1977]
Molecular weight in Bos taurus: 120000 Da (gel filtration) [Dekker 1977]
pH optimum in Bos taurus: 8.8 (2-keto-4-hydroxyglutarate cleavage) [Dekker 1977]

Protein in Azotobacter vinelandii: studied in [Taha 1994]
Natural substrates and products in Azotobacter vinelandii: 4-hydroxy-2-oxoglutarate -> ? (involved in Entner-Doudoroff pathway) [Taha 1994]
Substrates and products in Azotobacter vinelandii: 2-dehydro-3-deoxy-6-phospho-D-gluconate -> ? [Taha 1994]
Metals and ions in Azotobacter vinelandii: no requirement [Taha 1994]
KM in Azotobacter vinelandii: 0.039 mM for 4-hydroxy-alpha-ketoglutarate [Taha 1994]
Specific activity in Azotobacter vinelandii: 4.8 µmol/min/mg [Taha 1994]
Subunits in Azotobacter vinelandii: trimer (3 * 24000, SDS-PAGE) [Taha 1994]
Molecular weight in Azotobacter vinelandii: 24000 Da (3 * 24000, SDS-PAGE) [Taha 1994]; 70000 Da [Taha 1994]

Protein in Bacteria: studied in [Wood 1972]
Natural substrates and products in Bacteria: 4-hydroxy-2-oxoglutarate -> ? (catabolism of hydroxyproline, condensation physiologically less important) [Wood 1972]
Metals and ions in Bacteria: no requirement [Wood 1972]
Inhibitors (-) in Bacteria: pyruvate (competitive inhibition of glyoxylate binding) [Wood 1972]
Subunits in Bacteria: dimer [Wood 1972]
pH range in Bacteria: 7.4-9.6 [Wood 1972]

References:
[Wood 1972] Wood, W.A. 2-Keto-3-deoxy-6-phosphogluconic and related aldolases (1972), The Enzymes, 3rd Ed. (Boyer, P. D. , ed. ), 7, 281-302.
[Taha 1994] Taha, T.S.; Deits, T.L. Purification and characterization of 2-keto-3-deoxy-6-phosphogluconate aldolase from Azotobacter vinelandii: evidence that the enzyme is bifunctional towards 2-keto-4-hydroxyglutarate cleavage (1994), Biochem. Biophys. Res. Commun., 200, 459-466.
[Nishihara 1972] Nishihara, H.; Dekker, E.E. Purification, substrate specificity and binding, beta-decarboxylase activity, and other properties of Escherichia coli 2-keto-4-hydroxyglutarate aldolase (1972), J. Biol. Chem., 247, 5079-5087.
[Dekker 1978] Dekker, E.E.; Nishihara, H.; Grady, S.R. 2-keto-4-Hydroxyglutarate aldolase from Escherichia coli (1978), Methods Enzymol., 42C, 285-290.
[Meloche 1975] Meloche, H.P.; Monti, C.T.; Dekker, E.E. Enzyme stereoselectivity: the reversible reaction catalyzed by 2-keto-4-hydroxyglutarate aldolase of Escherichia coli (1975), Biochem. Biophys. Res. Commun., 65, 1033-1039.
[Dekker 1977] Dekker, E.E. Aldol-type reactions and 2-keto-4-hydroxyglutarate aldolase (1977), Bioorg. Chem., 1, 59-77.
[Wang 1981] Wang, J.K.; Dekker, E.E.; Lewinski, N.D.; Winter, H.C. Physical and chemical evidence for the trimeric subunit structure of 2-keto-4-hydroxyglutarate aldolase from Escherichia coli K-12 (1981), J. Biol. Chem., 256, 1793-1800.
[Grady 1981] Grady, S.R.; Wang, J.K.; Dekker, E.E. Steady-state kinetics and inhibition studies of the aldol condensation reaction catalized by bovine liver and Escherichia coli 2-keto-4-hydroxyglutarate aldolase (1981), Biochemistry, 20, 2497-2502.
[Vlahos 1990] Vlahos, C.J.; Dekker, E.E. Active-site residues of 2-keto-4-hydroxyglutarate aldolase from Escherichia coli (1990), J. Biol. Chem., 265, 20384-20389.
[Vlahos 1988] Vlahos, C.J.; Dekker, E.E. The complete amino acid sequence and identification of the active-site arginine peptide of Escherichia coli 2-keto-4-hydroxyglutarate aldolase (1988), J. Biol. Chem., 263, 11683-11691.
[Cayrol 1995] Cayrol, C.; Petit, C.; Raynaud, B.; Capdevielle, J.; Guillemot, J.C.; Defais, M. Recovery of respiration following thew SOS-response of Escherichia coli requires RecA-mediated induction of 2-keto-4-hydroxyglutarate aldolase (1995), Proc. Natl. Acad. Sci. USA, 92, 11806-11809.
[Patil 1992] Patil, R.V.; Dekker, E.E. Cloning, nucleotide sequence, overexpression, and inactivation of the Escherichia coli 2-keto-4-hydroxyglutarate aldolase gene (1992), J. Bacteriol., 174, 102-107.
[Winter 1983] Winter, H.C.; Lewinski, N.D.; Wang, J.K.; Dekker, E.E. Dimerization occurs during the reversible acid inactivation of 2-oxo-4-hydroxyglutarate aldolase from Escherichia coli (1983), Biochim. Biophys. Acta, 749, 52-61.
[Vlahos 1986] Vlahos, C.J.; Dekker, E.E. Amino acid sequence of the pyruvate and the glyoxylate active-site lysine peptide of Escherichia coli 2-keto-4-hydroxyglutarate aldolase (1986), J. Biol. Chem., 261, 11049-11055.
[Floyd 1992] Floyd, N.; Liebster, M.; Turner, N. A simple strategy for obtaining both enantiomers from an aldolase reaction: Preparation of L- and D-4-hydroxy-2-ketoglutarate (1992), J. Chem. Soc. Perkin Trans. I, 1992, 1085-1086.